ZBTB5 (zinc finger and BTB domain containing 5)
Homo sapiens, CollecTRI2

Regulator class: DNA-binding transcription factor
Content: signed links from curated resources and from text mining of abstracts (ExTRI2); counts in brackets are statements of an increase or a decrease

Activated targets (1):
- PMAIP1 (phorbol-12-myristate-13-acetate-induced protein 1): ExTRI2; PMID 33051058

Repressed targets (1):
- CDKN1A (cyclin dependent kinase inhibitor 1A): ExTRI2, TRRUST, GOA (0 up, 7 down); PMID 19491398, 33051058
